Organism: Bradyrhizobium diazoefficiens (strain JCM 10833 / BCRC 13528 / IAM 13628 / NBRC 14792 / USDA 110)

Member: Glycogen synthase 1, gene glgA1 (bll2778), UniProt Q89RJ4, EC 2.4.1.21
  [(1->4)-alpha-D-glucosyl](n) + ADP-alpha-D-glucose = [(1->4)-alpha-D-glucosyl](n+1) + ADP + H(+) [RHEA:18189]
  Function: Synthesizes alpha-1,4-glucan chains using ADP-glucose.
  Evidence for the pathway: by sequence model
Member: Glycogen synthase 2, gene glgA2 (blr6459), UniProt Q89G86, EC 2.4.1.21
  [(1->4)-alpha-D-glucosyl](n) + ADP-alpha-D-glucose = [(1->4)-alpha-D-glucosyl](n+1) + ADP + H(+) [RHEA:18189]
  Evidence for the pathway: by sequence model
Member: 1,4-alpha-glucan branching enzyme GlgB, gene glgB (blr6768), UniProt Q89FD3, EC 2.4.1.18
  Transfers a segment of a (1->4)-alpha-D-glucan chain to a primary hydroxy group in a similar glucan chain.
  Function: Catalyzes the formation of the alpha-1,6-glucosidic linkages in glycogen by scission of a 1,4-alpha-linked oligosaccharide from growing alpha-1,4-glucan chains and the subsequent attachment of the oligosaccharide to the alpha-1,6 position.
  Evidence for the pathway: by sequence model
Member: Glucose-1-phosphate adenylyltransferase, gene glgC (blr6458), UniProt Q89G87, EC 2.7.7.27
  alpha-D-glucose 1-phosphate + ATP + H(+) = ADP-alpha-D-glucose + diphosphate [RHEA:12120]
  Function: Involved in the biosynthesis of ADP-glucose, a building block required for the elongation reactions to produce glycogen. Catalyzes the reaction between ATP and alpha-D-glucose 1-phosphate (G1P) to produce pyrophosphate and ADP-Glc.
  Evidence for the pathway: by sequence model

Pathway: glycogen biosynthesis (glycan biosynthesis) in Bradyrhizobium diazoefficiens (strain JCM 10833 / BCRC 13528 / IAM 13628 / NBRC 14792 / USDA 110).
